ZIC1 (Zic family member 1)
Signalling relations curated in SPIKE. Organism: Homo sapiens.

- Downstream: ZIC1 inhibits (-) ATOH1 by physical interaction [Ebert 2003, PMID 12642498]
- Downstream: ZIC1 regulates (effect not stated) APOE by transcription regulation [Salero 2001, PMID 11038359]
- Interacts with: GLI1 [PMID 11238441]; GLI2 [PMID 11238441]; GLI3 [PMID 11238441]